CpG-ODN DSP30
Homo sapiens, Comparative Toxicogenomics Database, MeSH C539572

Interactions in context:
- [CpG-ODN DSP30 co-treated with IL2 protein] results in increased expression of TP53 protein (PMID 27634759)
